Pathway figure: Schematic presentation of PI3K-Akt signaling
Paper: THE PI3K-AKT-mTOR PATHWAY IN INITIATION AND PROGRESSION OF THYROID TUMORS. Motoyasu Saji, et al. Mol Cell Endocrinol. ;321(1):20-28. PMC2849843, F1
Possible Homo sapiens genes, matched automatically to the figure's text: PDK2, PDK1, PTEN, TSC2, TSC1, BAD, PAX8, MDM2

Caption: Schematic presentation of PI3K-Akt signaling. PI3K is activated by RTK and GPCR stimulation, and subsequently phosphorylates and activates PDK-1 and Akt. [Adapted with permission from ()].
